A KEGG ortholog group

Reactions catalysed:
* CDP-diacylglycerol + H2O <=> CMP + Phosphatidate (R01797)

Pathways:
* Glycerophospholipid metabolism (map00564)
* Biosynthesis of secondary metabolites (map01110)

Functional classification:
* Enzymes > 3. Hydrolases > 3.6  Acting on acid anhydrides > 3.6.1  In phosphorus-containing anhydrides > 3.6.1.26  CDP-diacylglycerol diphosphatase

This ortholog is CDP-diacylglycerol pyrophosphatase.
KEGG ortholog K01521
Symbol: cdh
EC: 3.6.1.26

Genes in model organisms:
* Escherichia coli K-12 MG1655: cdh
* Mycobacterium tuberculosis H37Rv: cdh

Cross-references:
* COG: COG2134
* GO: 0008715

References:
* Icho T et al. Molecular cloning and sequencing of the gene for CDP-diglyceride hydrolase of Escherichia coli. J Biol Chem 260:12092-8 (1985) PMID:2995360
